Type: protein
Organism: Homo sapiens

Targets:
- [this protein] acts, with unknown effect, on H2AZ1 (indirect). PMID 20473270
- [this protein] increases the expression of MYOG by transcriptional regulation. PMID 20473270

Regulator: ZNHIT1
Identifier: O43257
Protein name: Zinc finger HIT domain-containing protein 1